Rnase2b
Organism: Mus musculus
Protein name: Ribonuclease 2B

Receptors in cell-cell communication lists:
1. G3X8Y8: listed by OmniPath ligrecextra; stimulation; PMID 18195069